GRTP1 (Homo sapiens): relations recorded in Comparative Toxicogenomics Database
This database curates links between chemicals and genes. Its gene-to-gene pairs are inferred by rule, often only because both genes are linked to the same chemical, so the cited papers may not show a direct effect.

GRTP1 has its expression controlled by ESR2 [PMID 20404318]; TGFB1 [PMID 30165855].
GRTP1 is affected by 17beta-estradiol [PMID 20106945, 20404318, 21795739, 30165855]; CGP 52608 [PMID 28238834]; CH-223191 [PMID 28655636]; N(alpha)-methyl-L-tryptophan [PMID 31054353]; acrylamide [PMID 32763439]; aflatoxin B1 [PMID 20106945, 27153756]; benzo[a]pyrene [PMID 27901495, 32234424]; cadmium atom [PMID 24376830]; cisplatin [PMID 27392435]; copper(II) sulfate [PMID 19549813]; cyclosporin A [PMID 20106945, 25562108]; fulvestrant [PMID 31601247]; methylmercury chloride [PMID 23179753, 26272509]; nickel atom [PMID 24768652]; paracetamol [PMID 21420995, 29067470]; silicon dioxide [PMID 25895662]; sodium arsenite [PMID 29301061, 37682722]; temozolomide [PMID 31758290]; urethane [PMID 28818685]; valproic acid [PMID 21427059, 23179753, 23527032, 27188386].
GRTP1 is in a complex with RORA.